Formation of the ureteric bud

Organism: Homo sapiens
Source: Reactome R-HSA-9830674; GO: ureteric bud formation (GO:0060676)

Visible kidney development initiates with the formation of the pronephros and then the mesonephros (reviewed in McMahon 2016). In amniotes these are transitory structures that are superseded by formation of the metanephros, the functional kidney that persists into adulthood. The nephric duct appears during development of the pronephros and then extends caudally in the mesonephros, inducing the formation of mesonephric tubules that drain into the nephric duct and provide blood filtration in the embryo. (The mesonephric duct is also called the Wolffian duct.)
Subsequently, the metanephros is initiated by formation of the ureteric bud in the nephric duct due to the interaction between the nephric duct and the adjacent metanephric mesenchyme. The ureteric bud will grow to become the ureter, branch further, and induce the formation of nephrons and collecting ducts at the termini of the branches (reviewed in Costantini 2012). Development of the ureteric bulge is regulated by reciprocal signals passed between the nephric duct and the metanephric mesenchyme (reviewed in Marcotte et al. 2014). Nephronectin (NPNT) secreted by the nephric duct interacts with Integrin alpha8/beta1 (ITGA8) on the metanephric mesenchyme to activate expression of GDNF in the metanephric mesenchyme (Brandenberger et al. 2001, Linton et al. 2007). GDNF secreted by the metanephric mesenchyme then binds and activates the RET tyrosine kinase located in the plasma membrane of nephric duct cells (Trupp et al. 1996, Majumdar et al. 2003). RET activates expression of WNT11 in the nephric duct to regulate differentiation (Majumdar et al. 2003). The extent of kidney development is circumscribed by inhibitory signals provided by ROBO2:SLIT at the duct-mesenchyme interface (Wainwright et al. 2015) and by FOXC1,2 from the paraxial mesoderm.
Evidence (PubMed): 12783789, 22942910, 26116176, 24104595, 26969971, 17537792, 8657281, 11470831

Part of: Kidney development

Steps, following the curated links (steps without a link are placed after those that make their inputs):

1. Expression of EYA1 in metanephric mesenchyme
EYA1 gene => EYA1
Takes place in: nucleoplasm
The Eyes absent homolog1 (EYA1) is expressed in metanephric mesenchyme and specifies metanephric mesenchyme, which interacts with the nephric duct to regulate formation of the ureteric bud (inferred from mouse homologs). Odd skipped related 1 (OSR1, also called ODD1) activates expression of EYA1 in the metanephric mesenchyme (inferred from mouse homologs). Mice lacking Eya1 fail to form kidneys (Xu et al. 1999). Mice that lack Osr1 do not express detectable Eya1, indicating an absolute requirement for Osr1 (James et al. 2006). The Osr1 mutants also have abnormalities of the nephric duct and mesonephros and they fail to form metanephric mesenchyme (James et al. 2006).
Evidence (PubMed): 10471511, 16790474
Next: step 2, step 7, step 9

2. Expression of SIX1 in metanephric mesenchyme
SIX1 gene => SIX1
Takes place in: nucleoplasm
Activated by: EYA1
Sine oculis homolog 1 (SIX1) is expressed in metanephric mesenchyme and the expression is enhanced by Eyes absent homolog 1 (EYA1) (inferred from mouse homologs). The metanephric mesenchyme interacts with the nephric duct to regulate formation of the ureteric bud. Expression of SIX1 continues into development of nephrons where it is regulated by either SIX1 or SIX2 (O'Brien et al. 2016). In mice lacking Eya1, expression of Six1 is reduced but not absent (Xu et al. 1999). In mice lacking Six1, the metanephric mesenchyme is incapable of forming tubules even when induced by signals from wild-type tissue (Xu et al. 2003).
Evidence (PubMed): 10471511, 26884396
Next: step 6, step 3, step 5

3. Expression of GREM1 in metanephric mesenchyme
GREM1 gene => GREM1
Takes place in: extracellular region
Activated by: SIX1 [nucleoplasm]
Gremlin 1 (GREM1), a secreted BMP antagonist, is expressed in the metanephric mesenchyme (inferred from the mouse homolog). Expression of GREM1 in the metanephric mesenchyme is dependent on SIX1 (inferred from mouse homologs). In mice, absence of Grem1 causes disrupted ureter growth and branching (Michos et al. 2004) due to excessive Bmp4 signaling via phospho-Smad proteins (Michos et al. 2007).
Evidence (PubMed): 15201225, 17522159
Next: step 4

4. GREM1 binds BMP4
GREM1 + BMP4 => GREM1:BMP4
Takes place in: extracellular region
GREM1 binds BMP4 (inferred from rat Grem1 and human BMP4) and inhibits signaling by BMP4 by preventing BMP4 from binding to its receptor (Pearce et al. 1999).
Where:
  GREM1:BMP4 = complex of GREM1, BMP4
Evidence (PubMed): 10208746

5. Expression of SALL1 in metanephric mesenchyme
SALL1 gene => SALL1
Takes place in: nucleoplasm
Sal-like protein 1 (SALL1) is expressed in metanephric mesenchyme and the expression requires SIX1 (inferred from mouse embryos). In mice, a lack of Sall1 causes incomplete ureteric outgrowth and failure of tubule formation in the metanephric mesenchyme. Therefore, Sall1 is required for ureteric bud invasion of the mesenchyme (Nishinakimura et al. 2001). In mice, Sall1 also plays a role in limiting Wnt signaling to allow ureter branching (Kiefer et al. 2010)
Evidence (PubMed): 11688560, 20702564

6. Expression of PAX2 in metanephric mesenchyme
PAX2 gene => PAX2
Takes place in: nucleoplasm
Activated by: SIX1
PAX2 is first expressed in the intermediate mesoderm then in the nephric duct and metanephric mesenchyme of the developing kidney (inferred from the mouse homolog). Mice lacking Pax2 fail to form ureteric buds or metanephric kidneys (Torres et al. 1995, Brophy et al. 2001) due to a failure to activate expression of the signaling molecule glial cell-derived neurotrophic factor (Gdnf) (Brophy et al. 2001). In mice, expression of Pax2 in metanephric mesenchyme is activated by Six1 and absence of Six1 causes a large reduction but not a total loss of Pax2 (Xu et al. 2003).
Evidence (PubMed): 12783782, 11731455, 8575306

7. EYA1, PAX2, and HOX11 paralog bind the SIX2 gene
EYA1 + HOX11 paralog + PAX2 + SIX2 gene => EYA1:PAX2:HOX11 paralog:SIX2 gene
Takes place in: nucleoplasm
HOXA11 (or HOXC11 or HOXD11), EYA1, and PAX2 physically associate to form a complex which binds upstream of the transcription start site of the SIX2 gene (inferred from mouse homologs). In mice, Hoxa11, Eya1 and Pax2 are individually unable to activate Six2 expression (Gong et al. 2007).
Where:
  HOX11 paralog = any of HOXA11, HOXC11, HOXD11
  EYA1:PAX2:HOX11 paralog:SIX2 gene = complex of EYA1, HOX11 paralog, PAX2, SIX2 gene
Evidence (PubMed): 17785448
Next: step 8

8. Expression of SIX2 in metanephric mesenchyme
SIX2 gene => SIX2
Takes place in: nucleoplasm
Activated by: EYA1:PAX2:HOX11 paralog:SIX2 gene (active unit: EYA1, PAX2, HOX11 paralog) | SIX1
Sine oculis homolog 2 (SIX2) is expressed in metanephric mesenchyme during formation of the metanephros, the adult kidney (O'Brien et al. 2016, and inferred from mouse homologs). Expression continues into development of nephrons where it is regulated by either SIX1 or SIX2 (O'Brien et al. 2016). In mouse embryos, Six2 appears to maintain metanephric mesenchyme in a less differentiated, more proliferative state (Self et al. 2006, Kobayashi et al. 2008, Park et al. 2012).
Evidence (PubMed): 22902740, 26884396, 18682239, 17036046

9. EYA1, PAX2, and HOX11 paralog bind the GDNF gene
EYA1 + HOX11 paralog + PAX2 + GDNF gene => EYA1:PAX2:HOX11 paralog:GDNF gene
Takes place in: nucleoplasm
HOXA11 (or HOXC11 or HOXD11) , EYA1, and PAX2 physically interact to form a complex (inferred from mouse homologs) which binds the GDNF gene (inferred from mouse Hox11:Eya1:Pax2 binding the Six2 gene in Gong et al. 2007). The components of the HOX11:EYA1:PAX2 complex synergistically activate expression of GDNF (inferred from the mouse homologs).
Where:
  EYA1:PAX2:HOX11 paralog:GDNF gene = complex of EYA1, HOX11 paralog, PAX2, GDNF gene
Evidence (PubMed): 17785448
Next: step 12

10. GDNF from the metanephric mesenchyme binds RET:GFRA1 on the nephric duct
GDNF [extracellular region] + RET:GFRA1 [plasma membrane] => GDNF:RET:GFRA1 [plasma membrane]
Glial cell line-derived factor (GDNF) binds the RET recpeptor tyrosine kinase and the GFRA1 coreceptor, causing phosphorylation and activation of RET (inferred from mouse homologs, reviewed in Kawai and Takahashi et al. 2020). GDNF is secreted by the metanephric mesenchyme and interacts with RET on the nephric duct (inferred from mouse homologs). The interaction between GDNF and RET is required for formation of the ureteric bud by the nephric duct in response to contact with the metanephric mesenchyme (inferred from mouse embryos).
Where:
  RET:GFRA1 = complex of RET, GFRA1
  GDNF:RET:GFRA1 = complex of RET, GDNF, GFRA1
Evidence (PubMed): 32816064
Follows, from another pathway: Expression of RET in the nephric duct (in Formation of the nephric duct)
Next: step 11

11. Expression of WNT11 in the nephric duct
WNT11 gene [nucleoplasm] => N4GlycoAsn-PalmS WNT11 [extracellular region]
Activated by: GDNF:RET:GFRA1 [plasma membrane]
WNT11 is expressed by the nephric duct and GDNF is produced by the metanephric mesenchyme (inferred from mouse homologs). They reciprocally regulate each other to produce balanced signaling that matches production of ureteric epithelium with metanephric mesenchyme during formation of the ureteric bud (inferred from mouse homologs).
Where:
  N4GlycoAsn-PalmS WNT11: with N4-glycosyl-L-asparagine, O-palmitoleyl-L-serine at 215
Next: step 12
Leads on, in another pathway, to: WNTs bind the FZD receptor to initiate PCP pathway (in PCP/CE pathway)

12. Expression of GDNF in metanephric mesenchyme
GDNF gene [nucleoplasm] => GDNF [extracellular region]
Activated by: NPNT:ITGA8:ITGB1 [plasma membrane] | EYA1:PAX2:HOX11 paralog:GDNF gene [nucleoplasm] (active unit: EYA1, PAX2, HOX11 paralog) | N4GlycoAsn-PalmS WNT11 [extracellular region]
Inhibitors (-): ROBO2:SLIT2 [plasma membrane] | FOXC2 [nucleoplasm] | FOXC1 [nucleoplasm]
Glial cell line-derived neurotrophic factor (GDNF) is expressed in the metanephric mesenchyme during formation of the ureteric bud (inferred from mouse embryos). GDNF, which is secreted from the metanephric mesenchyme, interacts with the RET receptor tyrosine kinase on the nephric duct epithelium to regulate induction of the ureteric bud (inferred from mouse homologs). Mice lacking Gdnf fail to develop kidneys (Pichel et al. 1996). Based on phenotypes of gene knockouts in mice, Slit2 and Robo2 appear to repress Gdnf expression to limit the size of the ureteric bud (Grieshammer et al. 2004), however this may be an indirect effect produced by the activity of Slit2:Robo2 in producing normal physical separation of the mesenchyme from the Wolffian duct (mesonephric duct) and the ureteric epithelium (Wainwright et al. 2015). In mouse embryos, Foxc1 and Foxc2 from the paraxial mesoderm inhibit expression of Gdnf to limit the anterior extent of kidney development (Kume et al. 2000).
Where:
  NPNT:ITGA8:ITGB1 = complex of NPNT, ITGB1, ITGA8(39-1063)
  ROBO2:SLIT2 = complex of SLIT2(31-1529), ROBO2
Evidence (PubMed): 8657307, 15130495, 10704385, 26116176

13. NPNT from the nephric duct binds ITGA8 on the metanephric mesenchyme
NPNT [extracellular region] + Integrin alpha8beta1 [plasma membrane] => NPNT:ITGA8:ITGB1 [plasma membrane]
Nephronectin (NPNT) secreted by the nephric duct binds integrin alpha8/beta1 (ITGA8) on the plasma membrane of adjacent metanephric mesenchyme cells (inferred from mouse homologs). The Arg-Gly-Asp (RGD) domain of NPNT is required for binding (inferred from mouse homologs). The interaction enhances expression of GDNF, which interacts with the RET receptor tyrosine kinase on the plasma membrane of nephric duct cells to regulate formation of the ureteric bud (inferred from mouse homologs).
Where:
  Integrin alpha8beta1 = complex of ITGB1, ITGA8(39-1063)
Follows, from another pathway: Expression of NPNT in the nephric duct (in Formation of the nephric duct)

14. ROBO2 binds SLIT2
SLIT2(31-1529) [extracellular region] + ROBO2 [plasma membrane] => ROBO2:SLIT2 [plasma membrane]
ROBO2 receptor binds to SLIT2 ligand (Brose et al. 1999, Nguyen Ba-Charvet et al. 2001).
Evidence (PubMed): 10102268, 11404413
Follows, from another pathway: SLIT2 gene expression is stimulated by ISL1 (in Regulation of expression of SLITs and ROBOs); ROBO2 gene transcription is stimulated by HOXA2 and inhibited by LHX2 (in Regulation of expression of SLITs and ROBOs)
Leads on, in another pathway, to: DCC interaction with ROBO1 (in Netrin-1 signaling)

Members (21): BMP4, EYA1, FOXC1, FOXC2, GDNF, GFRA1, GREM1, HOXA11, HOXC11, HOXD11, ITGA8, ITGB1, NPNT, PAX2, RET, ROBO2, SALL1, SIX1, SIX2, SLIT2, WNT11